Pathway: tetrahydrofolate interconversion
Organism: Leptospira biflexa serovar Patoc (strain Patoc 1 / ATCC 23582 / Paris)

Class: One-carbon metabolism

Member: Bifunctional protein FolD, gene folD (LEPBI_I1723), UniProt B0SRN4, EC 1.5.1.5, 3.5.4.9
  (6R)-5,10-methylene-5,6,7,8-tetrahydrofolate + NADP(+) = (6R)-5,10-methenyltetrahydrofolate + NADPH [RHEA:22812]
  (6R)-5,10-methenyltetrahydrofolate + H2O = (6R)-10-formyltetrahydrofolate + H(+) [RHEA:23700]
  Evidence for the pathway: by sequence model
Member: Serine hydroxymethyltransferase, gene glyA (LEPBI_I1006), UniProt B0SMI6, EC 2.1.2.1
  (6R)-5,10-methylene-5,6,7,8-tetrahydrofolate + glycine + H2O = (6S)-5,6,7,8-tetrahydrofolate + L-serine [RHEA:15481]
  Cofactors: pyridoxal 5'-phosphate
  Location: Cytoplasm
  Function: Catalyzes the reversible interconversion of serine and glycine with tetrahydrofolate (THF) serving as the one-carbon carrier. This reaction serves as the major source of one-carbon groups required for the biosynthesis of purines, thymidylate, methionine, and other important biomolecules. Also exhibits THF-independent aldolase activity toward beta-hydroxyamino acids, producing glycine and aldehydes, via a retro-aldol mechanism.
  Evidence for the pathway: by sequence model
